Organism: Homo sapiens

Regulation collected from pathway and interaction resources:
- Binding partners, no direction known: GOPC [HuRI, IntAct; PMID 25416956, 29892012, 31515488]; ZBTB8A [HuRI, IntAct; PMID 25416956, 32296183]

Intercellular roles and location: intracellular

Target: ZBTB49
Identifier: Q6ZSB9
Protein name: Zinc finger and BTB domain-containing protein 49